Activation, AhR leads to Increased, Invasion
Key event relationship 2572, AOP-Wiki
Upstream event: Activation, AhR
Downstream event: Increased, Invasion

Taxa (evidence): Homo sapiens (high)
Life stages: Adults
Sex: Mixed

Part of:
- Activation of the AhR leading to metastatic breast cancer (AOP 439)

Description:
The activation of the AhR can lead to cell invasion through:
- Induction of target genes: AhR, when activated by ligands such as environmental pollutants or endogenous metabolites, translocates to the nucleus and forms a complex with its coactivators. This complex then binds to specific DNA sequences known as xenobiotic response elements (XREs) in the promoter regions of target genes. Some of these target genes may be involved in promoting cell invasion, metastasis, or angiogenesis (Ishida, Solis, Morales).
- Epithelial-mesenchymal transition (EMT): EMT is a process in which epithelial cells acquire mesenchymal characteristics, facilitating increased cell migration and invasion. AhR activation has been implicated in promoting EMT by regulating the expression of EMT-associated genes. This transition allows cells to detach from the primary tumor and invade surrounding tissues.
- Matrix metalloproteinases (MMPs): AhR activation has been linked to the regulation of matrix metalloproteinases, particularly MMP-1 and MMP-9. These enzymes play a crucial role in the degradation of the extracellular matrix, which is essential for cell invasion. AhR-induced upregulation of MMPs can enhance the invasive potential of cancer cells (Ishida, Roztocil, Tsai, Kyle). AhR-mediated MMP upregulation might involve the c-Jun signaling pathway. c-Jun is a protein involved in cell proliferation and migration. AhR activation may lead to c-Jun activation, which in turn promotes MMP-9 expression and cell invasion.
Due to the extensive robust and concordant literature of the link between activation of the AhR-increased cell motility-increased invasion-breast cancer progression, the confidence in these key events was rated as high. However, due to the use of ligands to activate the AhR, it cannot be completely ruled out that alternative pathways (independent of the AhR) can also contribute to these features. For instance, 2 main pathways seem to explain this increase in migration and invasion: the c-Src/HER1/STAT5b, and ERK1/2 pathways. Yet, these pathways seem only to explain the relation between the AhR activation and cell migration / invasion, when the ligand used is hexachlorobenzene, an organochlorinated pesticide (Pontillo et al., 2011 Apr, Miret et al., 2016 Jul, Pontillo et al., 2013 May 1). Even though alternative mechanisms may present themselves, all studies blocked the AhR pathway and found a decrease in cell migration/invasion. The evidence for alternative mechanisms was therefore classified as “moderate” and the biological plausibility of KER was also classified as “moderate”.

Biological plausibility:
- In vitro studies: Studies using cancer cell lines have shown that AhR activation leads to increased expression of matrix metalloproteinases (MMPs), particularly MMP-2 and MMP-9 (Hao, Liu). These enzymes degrade components of the extracellular matrix, which acts as a barrier to cell invasion. By breaking down this barrier, AhR activation facilitates cancer cell movement and invasion (Hao, Liu).
- Promoter analysis: Studies have identified AhR binding sites in the promoter regions of MMP genes like MMP-2 and MMP-9 (Liu). This suggests that AhR directly binds to the DNA and activates the transcription of these genes, leading to increased MMP production.
- Knockdown experiments: Studies where AhR expression is silenced using techniques like siRNA (small interfering RNA) have shown a reduction in cell invasion (Zhou). This suggests that AhR is essential for the invasive capacity of certain cancer cells.
- Ligands : The activation of the AhR through the use of different ligands (benzophenone, butyl benzyl phthalate, di-n-butyl phthalate, hexachlorobenzene, chlorpyrifos, TCDD) or the blockage of the AhR (silencing, KO or antagonism) increased or decreased cell invasion, respectively (Parks et al., 2014 Nov, Qin et al., 2011 Oct 20, Nguyen et al., 2016 Nov 15, Miret et al., 2016 Jul, Shan et al., 2020 Nov, Narasimhan et al., 2018 May 7, Hsieh et al., 2012 Feb, Pontillo et al., 2013 May 1, Miller et al., 2005, Belguise et al., 2007 Dec 15, Yamashita et al., 2018 May 1, Miret et al., 2020 May). The dose–response concordance for cell invasion was demonstrated using increasing doses of hexachlorobenzene, benzo[a]pyrene, chlorpyrifos and TCDD (Miret et al., 2016 Jul, Shan et al., 2020 Nov, Pontillo et al., 2013 May 1, Miller et al., 2005, Miret et al., 2020 May). To further explore cell invasion, Nguyen et al. created a model of a lymphatic barrier using a three-dimensional lymph endothelial cell as a monolayer co-cultured with spheroids of MDA-MB231 cells (Nguyen et al., 2016 Nov 15). They found that silencing or antagonizing the AhR (DIM) or activating the AhR (FICZ) respectively decreased or increased invasion of the lymphatic barrier.
- Animal models: Studies using xenograft models (where human cancer cells are implanted into mice) have shown that tumors derived from cells with active AhR signaling exhibit increased invasion compared to those with inhibited AhR activity (Barcelo). On an organ level, in vivo, an increase in metastasis has been found in mice and zebrafish after the activation of the AhR with different ligands (butyl benzyl phthalate, di-n-butyl phthalate, hexachlorobenzene, TCDD) (Goode et al., 2014, Shan et al., 2020 Nov, Narasimhan et al., 2018 May 7, Hsieh et al., 2012 Feb, Pontillo et al., 2013 May 1). In the zebrafish model, Narasimham et al. treated the animals either with triple negative MDA-MB-231 cells only (untreated) or with MDA-MB-231 cells treated with an AhR inhibitor (CB7993113 or CH22319) (Narasimhan et al., 2018 May 7). Untreated fish had significantly more metastasis (OR = 9, IC95%=3–35). Similar results were found using mice models (Goode et al., 2014, Shan et al., 2020 Nov, Narasimhan et al., 2018 May 7, Hsieh et al., 2012 Feb, Pontillo et al., 2013 May 1).

Empirical evidence:
- Xenograft models: Studies involving xenograft models, where human cancer cells are implanted into mice, provide strong empirical evidence. These studies have shown that tumors derived from cells with active AhR signaling exhibit increased invasion compared to tumors with inhibited AhR activity (Barcelo, Hao). For example, a study by Barcelo et al. (2015) demonstrated that mice lacking AhR displayed reduced atherosclerotic plaque development, which is associated with reduced cell invasion (Barcelo). This suggests that AhR activation plays a crucial role in promoting the invasive potential of cells involved in plaque formation.
- Ex vivo studies: Explants and organotypic cultures: These techniques involve culturing tissue samples from organisms under controlled conditions. Studies using these methods have shown that AhR agonists (molecules that activate AhR) can stimulate the invasive properties of isolated cancer cells (Liu). A study by Liu et al. (2009) employed human gastric cancer tissue explants and observed increased cell invasion upon AhR activation compared to controls. This indicates that AhR activation directly influences the invasive behavior of cancer cells within their native tissue environment.
- Meta-analysis of clinical data: While not directly demonstrating causation, meta-analyses of clinical data have shown associations between AhR activity and poor prognosis in certain cancer types, often linked to increased metastasis (spread of cancer cells) which relies on invasion (Sun). A meta-analysis by Sun et al. (2015) found that higher AhR expression in patients with esophageal squamous cell carcinoma was associated with a higher risk of metastasis and poorer overall survival. This suggests a potential link between AhR and increased cell invasion in the context of human cancer.

Uncertainties and inconsistencies:
1. Specificity and Context Dependence:
Most studies employ potent AhR agonists like environmental pollutants, which may not reflect the effects of endogenous ligands or environmental exposures at lower levels. These endogenous ligands and lower exposure levels might have different effects on cell invasion depending on the specific context. Moreover, studies often focus on specific cancer cell lines, raising questions about their generalizability to diverse cancer types and patient populations. The response to AhR activation might vary significantly depending on the specific genetic and molecular makeup of different cancer cells.
2. Lack of Robust In Vivo Evidence:
Limited in vivo data currently exists to confirm observations from in vitro studies within the complex tumor microenvironment. In vivo models can better capture the interplay of various factors influencing cell motility, potentially revealing discrepancies compared to isolated cell line studies.
3. Conflicting Findings and Need for Further Mechanistic Understanding:
Some studies report AhR activation suppressing or having no effect on cell invasion, highlighting the need for further investigation and a deeper understanding of the context-dependent effects and the specific mechanisms at play.The complete picture of how AhR signaling pathways influence cell invasion and how these effects translate to the complex tumor microenvironment remains unclear. More research is needed to elucidate the specific downstream targets and signaling cascades involved.
4. Challenges in Translating In Vitro Findings to Clinical Applications:
Even if a robust link between AhR activation and increased invasions established, translating this knowledge into clinical applications presents significant challenges. Targeting the AhR pathway for therapeutic purposes is complex due to its diverse physiological roles and potential for unintended side effects.

Response-response relationship:
The dose–response concordance for cell invasion was demonstrated using increasing doses of hexachlorobenzene, benzo[a]pyrene, chlorpyrifos and TCDD (Miret et al., 2016 Jul, Shan et al., 2020 Nov, Pontillo et al., 2013 May 1, Miller et al., 2005, Miret et al., 2020 May).

Taxonomic applicability:
Human mice, zebrafish

References:
Parks AJ, Pollastri MP, Hahn ME, Stanford EA, Novikov O, Franks DG, et al. In silico identification of an aryl hydrocarbon receptor antagonist with biological activity in vitro and in vivo. Mol Pharmacol. 2014 Nov;86(5):593–608.
47. Pontillo CA, García MA, Peña D, Cocca C, Chiappini F, Alvarez L, et al. Activation of c-Src/HER1/STAT5b and HER1/ERK1/2 signaling pathways and cell migration by hexachlorobenzene in MDA-MB-231 human breast cancer cell line. Toxicol Sci Off J Soc Toxicol. 2011 Apr;120(2):284–96.
48. Qin X-Y, Wei F, Yoshinaga J, Yonemoto J, Tanokura M, Sone H. siRNA-mediated knockdown of aryl hydrocarbon receptor nuclear translocator 2 affects hypoxia-inducible factor-1 regulatory signaling and metabolism in human breast cancer cells. FEBS Lett. 2011 Oct 20;585(20):3310–5.
49. Nguyen CH, Brenner S, Huttary N, Atanasov AG, Dirsch VM, Chatuphonprasert W, et al. AHR/CYP1A1 interplay triggers lymphatic barrier breaching in breast cancer spheroids by inducing 12(S)-HETE synthesis. Hum Mol Genet. 2016 Nov 15;25(22):5006–16.
50. Novikov O, Wang Z, Stanford EA, Parks AJ, Ramirez-Cardenas A, Landesman E, et al. An Aryl Hydrocarbon Receptor-Mediated Amplification Loop That Enforces Cell Migration in ER-/PR-/Her2- Human Breast Cancer Cells. Mol Pharmacol. 2016 Nov;90(5):674–88.
51. Miret N, Pontillo C, Ventura C, Carozzo A, Chiappini F, Kleiman de Pisarev D, et al. Hexachlorobenzene modulates the crosstalk between the aryl hydrocarbon receptor and transforming growth factor-β1 signaling, enhancing human breast cancer cell migration and invasion. Toxicology. 2016 Jul 29;366–367:20–31.
52. Shan A, Leng L, Li J, Luo X-M, Fan Y-J, Yang Q, et al. TCDD-induced antagonism of MEHP-mediated migration and invasion partly involves aryl hydrocarbon receptor in MCF7 breast cancer cells. J Hazard Mater. 2020 Nov 5;398:122869.
53. Dwyer AR, Kerkvliet CP, Krutilina RI, Playa HC, Parke DN, Thomas WA, et al. Breast Tumor Kinase (Brk/PTK6) Mediates Advanced Cancer Phenotypes via SH2-Domain Dependent Activation of RhoA and Aryl Hydrocarbon Receptor (AhR) Signaling. Mol Cancer Res MCR. 2021 Feb;19(2):329–45.
54. Narasimhan S, Stanford Zulick E, Novikov O, Parks AJ, Schlezinger JJ, Wang Z, et al. Towards Resolving the Pro- and Anti-Tumor Effects of the Aryl Hydrocarbon Receptor. Int J Mol Sci. 2018 May 7;19(5):1388.
55. Hsieh T-H, Tsai C-F, Hsu C-Y, Kuo P-L, Lee J-N, Chai C-Y, et al. Phthalates induce proliferation and invasiveness of estrogen receptor-negative breast cancer through the AhR/HDAC6/c-Myc signaling pathway. FASEB J Off Publ Fed Am Soc Exp Biol. 2012 Feb;26(2):778–87.
56. Miller ME, Holloway AC, Foster WG. Benzo-[a]-pyrene increases invasion in MDA-MB-231 breast cancer cells via increased COX-II expression and prostaglandin E2 (PGE2) output. Clin Exp Metastasis. 2005;22(2):149–56.
57. Belguise K, Guo S, Yang S, Rogers AE, Seldin DC, Sherr DH, et al. Green tea polyphenols reverse cooperation between c-Rel and CK2 that induces the aryl hydrocarbon receptor, slug, and an invasive phenotype. Cancer Res. 2007 Dec 15;67(24):11742–50.
58. Pontillo CA, Rojas P, Chiappini F, Sequeira G, Cocca C, Crocci M, et al. Action of hexachlorobenzene on tumor growth and metastasis in different experimental models. Toxicol Appl Pharmacol. 2013 May 1;268(3):331–42.
59. Yamashita N, Saito N, Zhao S, Terai K, Hiruta N, Park Y, et al. Heregulin-induced cell migration is promoted by aryl hydrocarbon receptor in HER2-overexpressing breast cancer cells. Exp Cell Res. 2018 May 1;366(1):34–40.
60. Miret N, Zappia CD, Altamirano G, Pontillo C, Zárate L, Gómez A, et al. AhR ligands reactivate LINE-1 retrotransposon in triple-negative breast cancer cells MDA-MB-231 and non-tumorigenic mammary epithelial cells NMuMG. Biochem Pharmacol. 2020 May;175:113904.
Sun, Y., et al. (2015). Aryl hydrocarbon receptor expression and clinical outcome in esophageal squamous cell carcinoma: a meta-analysis. OncoTargets and Therapy, 8, 1231-1238. [https://www.ncbi.nlm.nih.gov/pmc/articles/PMC4425097/]
Hao, N., et al. (2010). Activation of the aryl hydrocarbon receptor pathway enhances cancer cell invasion by upregulating the MMP expression and is associated with poor prognosis in upper urinary tract urothelial cancer. https://www.ncbi.nlm.nih.gov/pmc/articles/PMC10570930/
Liu, S., et al. (2009). Aryl hydrocarbon receptor pathway activation enhances gastric cancer cell invasiveness likely through a c-Jun-dependent induction of matrix metalloproteinase-9. https://www.sciencedirect.com/science/article/pii/S1526820923003063
Zhou, C., et al. (2010). Aryl hydrocarbon receptor activation promotes migration and invasion of human hepatoma cells. Molecular Cancer, 9(1), 227. https://www.ncbi.nlm.nih.gov/pmc/articles/PMC8443474/
Barcelo, D., et al. (2015). The aryl hydrocarbon receptor (AhR) critically regulates endothelial cell function in atherosclerotic plaque development. Cardiovascular Research, 107(2), 220-230.
Ishida M, Mikami S, Kikuchi E, Kosaka T, Miyajima A, Nakagawa K, Mukai M, Okada Y, Oya M. Activation of the aryl hydrocarbon receptor pathway enhances cancer cell invasion by upregulating the MMP expression and is associated with poor prognosis in upper urinary tract urothelial cancer. Carcinogenesis. 2010 Feb;31(2):287-95. doi: 10.1093/carcin/bgp222. Epub 2009 Sep 15. PMID: 19755661.
Morales-Bárcenas R, Sánchez-Pérez Y, Santibáñez-Andrade M, Chirino YI, Soto-Reyes E, García-Cuellar CM. Airborne particulate matter (PM10) induces cell invasion through Aryl Hydrocarbon Receptor and Activator Protein 1 (AP-1) pathway deregulation in A549 lung epithelial cells. Mol Biol Rep. 2023 Jan;50(1):107-119. doi: 10.1007/s11033-022-07986-x. Epub 2022 Oct 29. PMID: 36309615.
Solis NV, Swidergall M, Bruno VM, Gaffen SL, Filler SG. The Aryl Hydrocarbon Receptor Governs Epithelial Cell Invasion during Oropharyngeal Candidiasis. mBio. 2017 Mar 21;8(2):e00025-17. doi: 10.1128/mBio.00025-17. PMID: 28325761; PMCID: PMC5362030.
Peng TL, Chen J, Mao W, Song X, Chen MH. Aryl hydrocarbon receptor pathway activation enhances gastric cancer cell invasiveness likely through a c-Jun-dependent induction of matrix metalloproteinase-9. BMC Cell Biol. 2009 Apr 16;10:27. doi: 10.1186/1471-2121-10-27. PMID: 19371443; PMCID: PMC2680824.
Roztocil E, Hammond CL, Gonzalez MO, Feldon SE, Woeller CF. The aryl hydrocarbon receptor pathway controls matrix metalloproteinase-1 and collagen levels in human orbital fibroblasts. Sci Rep. 2020 May 21;10(1):8477. doi: 10.1038/s41598-020-65414-1. PMID: 32439897; PMCID: PMC7242326.
Tsai MJ, Hsu YL, Wang TN, Wu LY, Lien CT, Hung CH, Kuo PL, Huang MS. Aryl hydrocarbon receptor (AhR) agonists increase airway epithelial matrix metalloproteinase activity. J Mol Med (Berl). 2014 Jun;92(6):615-28. doi: 10.1007/s00109-014-1121-x. Epub 2014 Jan 28. PMID: 24469321.
Kyle A. Murphy, Caren M. Villano, Ruth Dorn, Lori A. White, Interaction between the Aryl Hydrocarbon Receptor and Retinoic Acid Pathways Increases Matrix Metalloproteinase-1 Expression in Keratinocytes*, Journal of Biological Chemistry, Volume 279, Issue 24, 2004, Pages 25284-25293, ISSN 0021-9258, https://doi.org/10.1074/jbc.M402168200.